Text mining of the figure suggests these Homo sapiens genes: SLC25A3, HSPA1B, HSPA1A, ACTB, RNF207, MOSPD2, MAP3K19, PROX1, RHO, BAG2
Text mining of the figure suggests these Mus musculus genes: Slc25a3, Hspa1b, Hspa1a, Actb, Rnf207, Mospd2, Map3k19, Prox1, Rho, Bag2

Caption: Ingenuity pathway analysis (IPA) of the Neurogranin (Ng) binding proteins. A, IPA results of 116 Ng-bound proteins detected under the high-Ca2+ condition. B, IPA results of 34 Ng-bound proteins that were simultaneously detected in both high-Ca2+ and low-Ca2+ conditions
Paper: Neurogranin-MYH9 interaction regulates cytoskeletal remodeling in cerebral vasculature. Adesewa Akande, et al. Fluids Barriers CNS. 2025;22(NA). PMC12487352, F2
Pathway figure: Ingenuity pathway analysis (IPA) of the Neurogranin (Ng) binding proteins
